104-2 (cpd09160) in ModelSEED biochemistry

formula C25H23O9, charge -1, mass 467.0; SMILES C[C@H]1O[C@@H](c2ccc3c(c2O)C(=O)c2cc([O-])c4c(c2C3=O)C(=O)C[C@](C)(O)C4)C[C@@H](O)[C@@H]1O; InChIKey WOFFYFKONQZKOV-MMELWNKQSA-M

KEGG C12407

Formed in:
- Urdamycinone B => 104-2 (rxn04496)
Consumed in:
- 104-2 + dTDP-beta-D-olivose + dTDP-beta-L-rhodinose <=> 2 H+ + 2 dTDP + 124-1 (rxn04497)
- dTDP-D-olivose + 104-2 + dTDP-beta-L-rhodinose <=> 2 H+ + 2 dTDP + 124-1 (rxn15634)